CLPP
Organism: Homo sapiens
Identifier: Q16740
Protein name: ATP-dependent Clp protease proteolytic subunit, mitochondrial

Regulation collected from pathway and interaction resources:
- Binding partners, no direction known: CLPP [DIP, HINT, HPRD; PMID 20637416, 15522782, 16115876, 2197275, 30126533, 30129683, 31056398, 35905743, 36376309, 36586405, 37352796, 37923710]; CLPX [BioGRID, HINT, HPRD; PMID 11923310, 16115876, 27389535]

Intercellular roles and location: intracellular, transmembrane